Curated chemical-gene interactions, Comparative Toxicogenomics Database
Organism: organism not stated

Interactions in context:
- [ALDOB protein results in increased metabolism of the compound] which results in increased chemical synthesis of fructose-1,6-diphosphate (PMID 15733923)
- GAPDH protein results in increased abundance of the compound (PMID 11050244)

Compound: Glyceraldehyde 3-Phosphate (MeSH D005986)
